7-nitroindazole
Homo sapiens, Comparative Toxicogenomics Database, MeSH C080122

Effects on cell and tissue processes:
- 7-nitroindazole inhibits the reaction [Paraquat results in increased cell death], in Neurons, Cell Line, Tumor (PMID 19526292)
- 7-nitroindazole inhibits the reaction [Paraquat results in decreased cell population proliferation], in Neurons, Cell Line, Tumor (PMID 19526292)
- 7-nitroindazole inhibits the reaction [Paraquat results in increased cellular response to DNA damage stimulus], in Neurons, Cell Line, Tumor (PMID 19526292)
- 7-nitroindazole inhibits the reaction [Paraquat results in increased nitric oxide biosynthetic process], in Neurons, Cell Line, Tumor (PMID 19526292)
- 7-nitroindazole inhibits the reaction [Paraquat results in increased nitric-oxide synthase activity], in Neurons, Cell Line, Tumor (PMID 19526292)
- 7-nitroindazole inhibits the reaction [Paraquat results in increased protein modification process], in Neurons, Cell Line, Tumor (PMID 19526292)
